Glycogen
Clarias batrachus, Comparative Toxicogenomics Database, MeSH D006003

Effects on cell and tissue processes:
- [cypermethrin affects glycogen metabolic process] which results in decreased abundance of Glycogen, in Kidney (PMID 19778230)
- [cypermethrin affects glycogen metabolic process] which results in decreased abundance of Glycogen, in Muscles (PMID 19778230)
